One subsystem of Recon3D flux-consistent model, a genome-scale metabolic model of Homo sapiens, version 3.01: 45 reactions and 41 genes.

1. UDP-D-Galactose:D-Xylose Galactosyltransferase, Golgi Apparatus, EC 2.4.1.133
   Uridine-5'-Diphosphate-D-Galactose + Xyl-L-Ser (Protein) -> H+ + Uridine Diphosphate + Gal-Xyl-L-Ser (Protein)  (Golgi apparatus)
   Genes: B4GALT7
   Evidence: PMID 10438455, 1073568, 12512856

2. UDP-D-Galactose:Galactosylxylose Galactosyltransferase, Golgi Apparatus, EC 2.4.1.134
   Uridine-5'-Diphosphate-D-Galactose + Gal-Xyl-L-Ser (Protein) -> H+ + Uridine Diphosphate + (Gal)2-Xyl-L-Ser (Protein)  (Golgi apparatus)
   Genes: B3GALT6
   Evidence: PMID 11551958, 12512856

3. UDP-D-Glucuronate:Galactosylgalactosylxylose Glucuronosyltransferase, Golgi Apparatus, EC 2.4.1.135
   (Gal)2-Xyl-L-Ser (Protein) + Uridine-5'-Diphosphate-Glucuronate -> H+ + Uridine Diphosphate + Chondroitin Sulfate/Heparan Sulfate Linkage Region (Glca-(Gal)2-Xyl-L-Ser (Protein))  (Golgi apparatus)
   Genes: B3GAT1 or B3GAT2 or B3GAT1 or B3GAT3
   Evidence: PMID 10783264, 12512856, 12522689, 9506957

4. UDPgal-Chondroitin Acetylgalactosaminyltransferase I, Golgi, EC 2.4.1.174
   Uridine-5'-Diphosphate-N-Acetyl-D-Galactosamine + Chondroitin Sulfate/Heparan Sulfate Linkage Region (Glca-(Gal)2-Xyl-L-Ser (Protein)) -> H+ + Uridine Diphosphate + Chondroitin Sulfate Precursor (GalNac-Glca-(Gal)2-Xyl-L-Ser (Protein))  (Golgi apparatus)
   Genes: CSGALNACT1 or CSGALNACT2
   Evidence: PMID 11788602, 12163485, 12446672, 12512856

5. Chondroitin 4-Sulfotransferase, Golgi Apparatus, EC 2.8.2.5
   2 3'-Phosphoadenylyl Sulfate + Chondroitin Sulfate Precursor (GalNac-Glca-(Gal)2-Xyl-L-Ser (Protein)) -> 2 H+ + 2 Adenosine 3,5-Bismonophosphate + Chondroitin Sulfate A (GalNac4S-Glca), B (Idoa2S-GalNac4S), And E (GalNac4,6Dis-Glca), Precursor 1  (Golgi apparatus)
   Genes: CHST14 or CHST11 or CHST13 or CHST12
   Evidence: PMID 10722746, 10781601, 11056388, 1147079, 12080076, 12512856, 12847091

6. Chondroitin Glucuronyltransferase Ii, Golgi Apparatus, EC 2.4.1.226
   Chondroitin Sulfate A (GalNac4S-Glca), B (Idoa2S-GalNac4S), And E (GalNac4,6Dis-Glca), Precursor 1 + Uridine-5'-Diphosphate-Glucuronate -> H+ + Uridine Diphosphate + Chondroitin Sulfate A (GalNac4S-Glca) And B (Idoa2S-GalNac4S), Precursor 2  (Golgi apparatus)
   Genes: CHPF2 or (CHPF and CHSY1) or CHSY3
   Evidence: PMID 11514575, 12145278, 12512856, 12716890, 12761225, 12907687
   Note: EC 2.4.1.226 NCD

7. Uridine Diphosphoacetylgalactosamine-Chondroitin Acetylgalactosaminyltransferase Ii, Golgi, EC 2.4.1.175
   Uridine-5'-Diphosphate-N-Acetyl-Alpha-D-Glucosamine + Chondroitin Sulfate A (GalNac4S-Glca) And B (Idoa2S-GalNac4S), Precursor 2 -> H+ + Uridine Diphosphate + Chondroitin Sulfate A (GalNac4S-Glca) And B (Idoa2S-GalNac4S), Precursor 3  (Golgi apparatus)
   Genes: (CHPF and CHSY1) or CHSY3 or CSGALNACT2 or CSGALNACT1
   Evidence: PMID 11514575, 11788602, 12163485, 12446672, 12512856, 12716890, 12761225, 12907687

8. Chondroitin-Glucuronate 5-Epimerase, EC 5.1.3.19
   Chondroitin Sulfate A (GalNac4S-Glca) And B (Idoa2S-GalNac4S), Precursor 3 -> Chondroitin Sulfate B (Idoa2S-GalNac4S), Precursor 4  (Golgi apparatus)
   Evidence: PMID 12512856

9. Chondroitin 4-Sulfotransferase, Golgi Apparatus, EC 2.8.2.5
   3'-Phosphoadenylyl Sulfate + Chondroitin Sulfate B (Idoa2S-GalNac4S), Precursor 4 -> H+ + Adenosine 3,5-Bismonophosphate + Chondroitin Sulfate B (Idoa2S-GalNac4S), Precursor 5  (Golgi apparatus)
   Genes: CHST13 or CHST14 or CHST11 or CHST12
   Evidence: PMID 10722746, 10781601, 11056388, 1147079, 12080076, 12512856, 12847091

10. Uronyl 2-Sulfotransferase, Golgi
   3'-Phosphoadenylyl Sulfate + Chondroitin Sulfate B (Idoa2S-GalNac4S), Precursor 5 -> H+ + Chondroitin Sulfate B / Dermatan Sulfate (Idoa2S-GalNac4S) Proteoglycan + Adenosine 3,5-Bismonophosphate  (Golgi apparatus)
   Genes: UST
   Evidence: PMID 10187838, 12512856
   Note: EC 2.8.2- NCD

11. Chondroitin 4-Sulfotransferase, Golgi Apparatus, EC 2.8.2.5
   3'-Phosphoadenylyl Sulfate + Chondroitin Sulfate A (GalNac4S-Glca) And B (Idoa2S-GalNac4S), Precursor 3 -> H+ + Chondroitin Sulfate A (GalNac4S-Glca) Proteoglycan + Adenosine 3,5-Bismonophosphate  (Golgi apparatus)
   Genes: CHST14 or CHST11 or CHST13 or CHST12
   Evidence: PMID 10722746, 10781601, 11056388, 1147079, 12080076, 12512856, 12847091

12. Chondroitin 6-Sulfotransferase, Golgi Apparatus, EC 2.8.2.17
   2 3'-Phosphoadenylyl Sulfate + Chondroitin Sulfate A (GalNac4S-Glca), B (Idoa2S-GalNac4S), And E (GalNac4,6Dis-Glca), Precursor 1 -> 2 H+ + 2 Adenosine 3,5-Bismonophosphate + Chondroitin Sulfate E (GalNac4,6Dis-Glca), Precursor 2  (Golgi apparatus)
   Genes: CHST7
   Evidence: PMID 10781596, 10913333, 10956661, 12512856, 9883891

13. Chondroitin Glucuronyltransferase Ii, Golgi Apparatus, EC 2.4.1.226
   Uridine-5'-Diphosphate-Glucuronate + Chondroitin Sulfate E (GalNac4,6Dis-Glca), Precursor 2 -> H+ + Uridine Diphosphate + Chondroitin Sulfate E (GalNac4,6Dis-Glca), Precursor 3  (Golgi apparatus)
   Genes: CHPF2 or (CHPF and CHSY1) or CHSY3
   Evidence: PMID 11514575, 12145278, 12512856, 12716890, 12761225, 12907687
   Note: EC 2.4.1.226 NCD

14. Uridine Diphosphoacetylgalactosamine-Chondroitin Acetylgalactosaminyltransferase Ii, Golgi, EC 2.4.1.175
   Uridine-5'-Diphosphate-N-Acetyl-Alpha-D-Glucosamine + Chondroitin Sulfate E (GalNac4,6Dis-Glca), Precursor 3 -> H+ + Uridine Diphosphate + Chondroitin Sulfate E (GalNac4,6Dis-Glca), Precursor 4  (Golgi apparatus)
   Genes: (CHPF and CHSY1) or CHSY3 or CSGALNACT2 or CSGALNACT1
   Evidence: PMID 11514575, 11788602, 12163485, 12446672, 12512856, 12716890, 12761225, 12907687

15. Chondroitin 4-Sulfotransferase, Golgi Apparatus, EC 2.8.2.5
   3'-Phosphoadenylyl Sulfate + Chondroitin Sulfate E (GalNac4,6Dis-Glca), Precursor 4 -> H+ + Adenosine 3,5-Bismonophosphate + Chondroitin Sulfate E (GalNac4,6Dis-Glca), Precursor 5A  (Golgi apparatus)
   Genes: CHST14 or CHST11 or CHST13 or CHST12
   Evidence: PMID 10722746, 10781601, 11056388, 1147079, 12080076, 12512856, 12847091

16. Chondroitin 6-Sulfotransferase, Golgi Apparatus, EC 2.8.2.17
   3'-Phosphoadenylyl Sulfate + Chondroitin Sulfate E (GalNac4,6Dis-Glca), Precursor 5A -> H+ + Chondroitin Sulfate E (GalNac4,6Dis-Glca) Proteoglycan + Adenosine 3,5-Bismonophosphate  (Golgi apparatus)
   Genes: CHST7
   Evidence: PMID 10781596, 10913333, 10956661, 12512856, 9883891

17. Chondroitin 6-Sulfotransferase, Golgi Apparatus, EC 2.8.2.17
   3'-Phosphoadenylyl Sulfate + Chondroitin Sulfate E (GalNac4,6Dis-Glca), Precursor 4 -> H+ + Adenosine 3,5-Bismonophosphate + Chondroitin Sulfate E (GalNac4,6Dis-Glca), Precursor 5B  (Golgi apparatus)
   Genes: CHST3 or CHST7
   Evidence: PMID 10781596, 10913333, 10956661, 12512856, 8991509, 9714738, 9883891

18. Chondroitin 4-Sulfotransferase, Golgi Apparatus, EC 2.8.2.5
   3'-Phosphoadenylyl Sulfate + Chondroitin Sulfate E (GalNac4,6Dis-Glca), Precursor 5B -> H+ + Chondroitin Sulfate E (GalNac4,6Dis-Glca) Proteoglycan + Adenosine 3,5-Bismonophosphate  (Golgi apparatus)
   Evidence: PMID 10781601, 12512856

19. Chondroitin 6-Sulfotransferase, Golgi Apparatus, EC 2.8.2.17
   2 3'-Phosphoadenylyl Sulfate + Chondroitin Sulfate Precursor (GalNac-Glca-(Gal)2-Xyl-L-Ser (Protein)) -> 2 H+ + 2 Adenosine 3,5-Bismonophosphate + Chondroitin Sulfate C (GalNac6S-Glca) And D (GlcNac6S-Glca2S), Precursor 1  (Golgi apparatus)
   Genes: CHST3 or CHST7
   Evidence: PMID 10781596, 10913333, 10956661, 12512856, 8991509, 9714738, 9883891

20. Chondroitin Glucuronyltransferase Ii, Golgi Apparatus, EC 2.4.1.226
   Uridine-5'-Diphosphate-Glucuronate + Chondroitin Sulfate C (GalNac6S-Glca) And D (GlcNac6S-Glca2S), Precursor 1 -> H+ + Uridine Diphosphate + Chondroitin Sulfate C (GalNac6S-Glca), Precursor 2  (Golgi apparatus)
   Genes: CHPF2 or (CHPF and CHSY1) or CHSY3
   Evidence: PMID 11514575, 12145278, 12512856, 12716890, 12761225, 12907687
   Note: EC 2.4.1.226 NCD

21. Uridine Diphosphoacetylgalactosamine-Chondroitin Acetylgalactosaminyltransferase Ii, Golgi, EC 2.4.1.175
   Uridine-5'-Diphosphate-N-Acetyl-Alpha-D-Glucosamine + Chondroitin Sulfate C (GalNac6S-Glca), Precursor 2 -> H+ + Uridine Diphosphate + Chondroitin Sulfate C (GalNac6S-Glca), Precursor 3  (Golgi apparatus)
   Genes: (CHPF and CHSY1) or CHSY3 or CSGALNACT2 or CSGALNACT1
   Evidence: PMID 11514575, 11788602, 12163485, 12446672, 12512856, 12716890, 12761225, 12907687

22. Chondroitin 6-Sulfotransferase, Golgi Apparatus, EC 2.8.2.17
   3'-Phosphoadenylyl Sulfate + Chondroitin Sulfate C (GalNac6S-Glca), Precursor 3 -> H+ + Chondroitin Sulfate C (GalNac6S-Glca) Proteoglycan + Adenosine 3,5-Bismonophosphate  (Golgi apparatus)
   Genes: CHST3 or CHST7
   Evidence: PMID 10781596, 10913333, 10956661, 12512856, 8991509, 9714738, 9883891

23. Chondroitin 2-Sulfotransferase, Golgi
   3'-Phosphoadenylyl Sulfate + Chondroitin Sulfate C (GalNac6S-Glca) And D (GlcNac6S-Glca2S), Precursor 1 -> H+ + Adenosine 3,5-Bismonophosphate + Chondroitin Sulfate D (GlcNac6S-Glca2S) Precursor 2  (Golgi apparatus)
   Genes: UST
   Evidence: PMID 10187838, 12512856
   Note: EC 2.8.2- NCD

24. Chondroitin Glucuronyltransferase Ii, Golgi Apparatus, EC 2.4.1.226
   Uridine-5'-Diphosphate-Glucuronate + Chondroitin Sulfate D (GlcNac6S-Glca2S) Precursor 2 -> H+ + Uridine Diphosphate + Chondroitin Sulfate D (GlcNac6S-Glca2S), Precursor 3  (Golgi apparatus)
   Genes: CHPF2 or (CHPF and CHSY1) or CHSY3
   Evidence: PMID 11514575, 12145278, 12512856, 12716890, 12761225, 12907687
   Note: EC 2.4.1.226 NCD

25. Uridine Diphosphoacetylgalactosamine-Chondroitin Acetylgalactosaminyltransferase Ii, Golgi, EC 2.4.1.175
   Uridine-5'-Diphosphate-N-Acetyl-Alpha-D-Glucosamine + Chondroitin Sulfate D (GlcNac6S-Glca2S), Precursor 3 -> H+ + Uridine Diphosphate + Chondroitin Sulfate D (GlcNac6S-Glca2S), Precursor 4  (Golgi apparatus)
   Genes: (CHPF and CHSY1) or CHSY3 or CSGALNACT2 or CSGALNACT1
   Evidence: PMID 11514575, 11788602, 12163485, 12446672, 12512856, 12716890, 12761225, 12907687

26. Chondroitin 6-Sulfotransferase, Golgi Apparatus, EC 2.8.2.17
   3'-Phosphoadenylyl Sulfate + Chondroitin Sulfate D (GlcNac6S-Glca2S), Precursor 4 -> H+ + Adenosine 3,5-Bismonophosphate + Chondroitin Sulfate D (GlcNac6S-Glca2S), Precursor 5  (Golgi apparatus)
   Genes: CHST3 or CHST7
   Evidence: PMID 10781596, 10913333, 10956661, 12512856, 8991509, 9714738, 9883891

27. Chondroitin 2-Sulfotransferase, Golgi, EC 2.3.1.21
   3'-Phosphoadenylyl Sulfate + Chondroitin Sulfate D (GlcNac6S-Glca2S), Precursor 5 -> H+ + Chondroitin Sulfate D (GlcNac6S-Glca2S) Proteoglycan + Adenosine 3,5-Bismonophosphate  (Golgi apparatus)
   Genes: UST
   Evidence: PMID 10187838, 12512856
   Note: EC 2.8.2- NCD

28. Chondroitin 4-Sulfotransferase, Golgi Apparatus, EC 2.8.2.5
   2 3'-Phosphoadenylyl Sulfate + Chondroitin Sulfate C (GalNac6S-Glca) And D (GlcNac6S-Glca2S), Precursor 1 -> 2 H+ + 2 Adenosine 3,5-Bismonophosphate + Chondroitin Sulfate E (GalNac4,6Dis-Glca), Precursor 2  (Golgi apparatus)
   Evidence: PMID 10781601, 12512856

29. Alpha-N-Acetylglucosaminyltransferase I, Golgi Apparatus, EC 2.4.1.223
   Uridine-5'-Diphosphate-N-Acetyl-Alpha-D-Glucosamine + Chondroitin Sulfate/Heparan Sulfate Linkage Region (Glca-(Gal)2-Xyl-L-Ser (Protein)) -> H+ + Uridine Diphosphate + Heparan Sulfate, Precursor 1  (Golgi apparatus)
   Genes: EXTL3 or EXTL2
   Evidence: PMID 10318803, 11390981, 12512855, 9450183, 9473480, 9479495
   Note: EC 2.4.1.223 NCD

30. Heparan Glucuronyltransferase Ii, EC 2.4.1.225
   Uridine-5'-Diphosphate-Glucuronate + Heparan Sulfate, Precursor 1 -> H+ + Uridine Diphosphate + Heparan Sulfate, Precursor 2  (Golgi apparatus)
   Genes: (EXT1 and EXT2) or (EXT1 and EXT2)
   Evidence: PMID 10639137, 10679296, 7550340, 8782816, 9620772, 9756849
   Note: EC 2.4.1.225 NCD

31. Alpha-N-Acetylglucosaminyltransferase Ii, EC 2.4.1.224
   Uridine-5'-Diphosphate-N-Acetyl-Alpha-D-Glucosamine + Heparan Sulfate, Precursor 2 -> H+ + Uridine Diphosphate + GlcNac-Glca-GlcNac-Glca-Gal-Gal-Xyl-L-Ser (Protein)  (Golgi apparatus)
   Genes: (EXT1 and EXT2) or EXTL3 or (EXT1 and EXT2) or EXTL1
   Evidence: PMID 10639137, 10679296, 11390981, 12512855, 7550340, 8782816, 9037597, 9473480, 9479495, 9620772, 9756849
   Note: EC 2.4.1.224 NCD

32. Heparan Glucuronyltransferase Ii, EC 2.4.1.225
   Uridine-5'-Diphosphate-Glucuronate + GlcNac-Glca-GlcNac-Glca-Gal-Gal-Xyl-L-Ser (Protein) -> H+ + Uridine Diphosphate + Glca-GlcNac-Glca-GlcNac-Glca-Gal-Gal-Xyl-L-Ser (Protein)  (Golgi apparatus)
   Genes: (EXT1 and EXT2) or (EXT1 and EXT2)
   Evidence: PMID 10639137, 10679296, 7550340, 8782816, 9620772, 9756849
   Note: EC 2.4.1.225 NCD

33. Alpha-N-Acetylglucosaminyltransferase Ii, EC 2.4.1.224
   Uridine-5'-Diphosphate-N-Acetyl-Alpha-D-Glucosamine + Glca-GlcNac-Glca-GlcNac-Glca-Gal-Gal-Xyl-L-Ser (Protein) -> H+ + Uridine Diphosphate + (GlcNac-Glca)2-GlcNac-Glca-Gal-Gal-Xyl-L-Ser (Protein)  (Golgi apparatus)
   Genes: (EXT1 and EXT2) or EXTL3 or (EXT1 and EXT2) or EXTL1
   Evidence: PMID 10639137, 10679296, 11390981, 12512855, 7550340, 8782816, 9037597, 9473480, 9479495, 9620772, 9756849
   Note: EC 2.4.1.224 NCD

34. Heparan Glucuronyltransferase Ii, EC 2.4.1.225
   Uridine-5'-Diphosphate-Glucuronate + (GlcNac-Glca)2-GlcNac-Glca-Gal-Gal-Xyl-L-Ser (Protein) -> H+ + Uridine Diphosphate + Glca-(GlcNac-Glca)2-GlcNac-Glca-Gal-Gal-Xyl-L-Ser (Protein)  (Golgi apparatus)
   Genes: (EXT1 and EXT2) or (EXT1 and EXT2)
   Evidence: PMID 10639137, 10679296, 7550340, 8782816, 9620772, 9756849
   Note: EC 2.4.1.225 NCD

35. Alpha-N-Acetylglucosaminyltransferase Ii, EC 2.4.1.224
   Uridine-5'-Diphosphate-N-Acetyl-Alpha-D-Glucosamine + Glca-(GlcNac-Glca)2-GlcNac-Glca-Gal-Gal-Xyl-L-Ser (Protein) -> H+ + Uridine Diphosphate + (GlcNac-Glca)3-GlcNac-Glca-Gal-Gal-Xyl-L-Ser (Protein)  (Golgi apparatus)
   Genes: (EXT1 and EXT2) or EXTL3 or (EXT1 and EXT2) or EXTL1
   Evidence: PMID 10639137, 10679296, 11390981, 12512855, 7550340, 8782816, 9037597, 9473480, 9479495, 9620772, 9756849
   Note: EC 2.4.1.224 NCD

36. Heparan Glucuronyltransferase Ii, EC 2.4.1.225
   Uridine-5'-Diphosphate-Glucuronate + (GlcNac-Glca)3-GlcNac-Glca-Gal-Gal-Xyl-L-Ser (Protein) -> H+ + Uridine Diphosphate + Glca-(GlcNac-Glca)3-GlcNac-Glca-Gal-Gal-Xyl-L-Ser (Protein)  (Golgi apparatus)
   Genes: (EXT1 and EXT2) or (EXT1 and EXT2)
   Evidence: PMID 10639137, 10679296, 7550340, 8782816, 9620772, 9756849
   Note: EC 2.4.1.225 NCD

37. Alpha-N-Acetylglucosaminyltransferase Ii, EC 2.4.1.224
   Uridine-5'-Diphosphate-N-Acetyl-Alpha-D-Glucosamine + Glca-(GlcNac-Glca)3-GlcNac-Glca-Gal-Gal-Xyl-L-Ser (Protein) -> H+ + Uridine Diphosphate + (GlcNac-Glca)4-GlcNac-Glca-Gal-Gal-Xyl-L-Ser (Protein)  (Golgi apparatus)
   Genes: (EXT1 and EXT2) or EXTL3 or (EXT1 and EXT2) or EXTL1
   Evidence: PMID 10639137, 10679296, 11390981, 12512855, 7550340, 8782816, 9037597, 9473480, 9479495, 9620772, 9756849
   Note: EC 2.4.1.224 NCD

38. GlcNac N-Deacetylase / N-Sulfotransferase, EC 2.4.1.226
   4 H2O + 4 3'-Phosphoadenylyl Sulfate + (GlcNac-Glca)4-GlcNac-Glca-Gal-Gal-Xyl-L-Ser (Protein) -> 4 H+ + 4 Acetate + 4 Adenosine 3,5-Bismonophosphate + (Glcn2S-Glca)4-GlcNac-Glca-Gal-Gal-Xyl-L-Ser (Protein)  (Golgi apparatus)
   Genes: NDST4 or NDST1 or NDST3 or NDST2
   Evidence: PMID 11087757, 12634318, 7601448, 9230113, 9601056, 9915799

39. Heparosan-N-Sulfate-Glucuronate 5-Epimerase, EC 5.1.3.17
   (Glcn2S-Glca)4-GlcNac-Glca-Gal-Gal-Xyl-L-Ser (Protein) -> (Glcn2S-Idoa-Glcn2S-Glca)2-GlcNac-Glca-Gal-Gal-Xyl-L-Ser (Protein)  (Golgi apparatus)
   Genes: GLCE
   Evidence: PMID 11274177, 11279150, 12512855, 14718527

40. Uronyl 2-Sulfotransferase, Golgi
   2 3'-Phosphoadenylyl Sulfate + (Glcn2S-Idoa-Glcn2S-Glca)2-GlcNac-Glca-Gal-Gal-Xyl-L-Ser (Protein) -> 2 H+ + 2 Adenosine 3,5-Bismonophosphate + Glcn2S-Idoa-Glcn2S-Glca2S-Glcn2S-Idoa2S-Glcn2S-Glca-GlcNac-Glca-Gal-Gal-Xyl-L-Ser (Protein)  (Golgi apparatus)
   Genes: HS2ST1
   Evidence: PMID 10187838, 10677367, 12512855, 9455484
   Note: EC 2.8.2- NCD

41. Heparan Sulfate 6-Sulfotransferase, Golgi Apparatus
   3 3'-Phosphoadenylyl Sulfate + Glcn2S-Idoa-Glcn2S-Glca2S-Glcn2S-Idoa2S-Glcn2S-Glca-GlcNac-Glca-Gal-Gal-Xyl-L-Ser (Protein) -> 3 H+ + 3 Adenosine 3,5-Bismonophosphate + Glcn2S-Idoa-Glcn2,6Dis-Glca2S-Glcn2,6Dis-Idoa2S-Glcn2,6Dis-Glca-GlcNac-Glca-Gal-Gal-Xyl-L-Ser (Protein)  (Golgi apparatus)
   Genes: HS6ST3 or HS6ST1 or HS6ST2 or HS6ST2
   Evidence: PMID 12492399, 12512855, 14702039, 9535912
   Note: EC 2.8.2.- NCD

42. Heparin-Glucosamine 3-O-Sulfotransferase, EC 2.8.2.23
   3'-Phosphoadenylyl Sulfate + Glcn2S-Idoa-Glcn2,6Dis-Glca2S-Glcn2,6Dis-Idoa2S-Glcn2,6Dis-Glca-GlcNac-Glca-Gal-Gal-Xyl-L-Ser (Protein) -> H+ + Adenosine 3,5-Bismonophosphate + Heparan Sulfate, Precursor 14  (Golgi apparatus)
   Genes: HS3ST1 or HS3ST4 or HS3ST5
   Evidence: PMID 12138164, 12512855, 12740361, 9346953, 9988767

43. Heparin-Glucosamine 3-O-Sulfotransferase, EC 2.8.2.23
   3'-Phosphoadenylyl Sulfate + Heparan Sulfate, Precursor 14 -> H+ + Adenosine 3,5-Bismonophosphate + Heparan Sulfate, Precursor 15  (Golgi apparatus)
   Genes: HS3ST2 or HS3ST4 or HS3ST5
   Evidence: PMID 12138164, 12512855, 12740361, 9988767, 9988768

44. Heparin-Glucosamine 3-O-Sulfotransferase, EC 2.8.2.23
   3'-Phosphoadenylyl Sulfate + Heparan Sulfate, Precursor 15 -> H+ + Adenosine 3,5-Bismonophosphate + Heparan Sulfate Proteoglycan  (Golgi apparatus)
   Genes: HS3ST4 or HS3ST3A1 or HS3ST3B1 or HS3ST6
   Evidence: PMID 10608887, 12512855, 15303968, 9346953, 9988768

45. UDP-Xylose:Protein Xylosyltransferase, Endoplasmic Reticulum, EC 2.4.2.26
   Uridine-5'-Diphosphate-Alpha-D-Xylose + Protein-Linked Serine Residue (Glycosaminoglycan Attachment Site) -> H+ + Uridine Diphosphate + Xyl-L-Ser (Protein)  (endoplasmic reticulum)
   Genes: XYLT1 or XYLT2
   Evidence: PMID 11087729, 11099377, 12512856, 8496172

Genes: CSGALNACT1, CSGALNACT2, CHPF, CHSY1, CHSY3, B3GALT6, B4GALT7, GLCE, CHPF2, EXT1, EXT2, B3GAT1, B3GAT2, B3GAT3, NDST4, NDST1, NDST3, NDST2, EXTL3, EXTL2, EXTL1, UST, HS2ST1, HS3ST1, HS3ST4, HS3ST5, HS3ST2, HS3ST3A1, HS3ST3B1, HS3ST6, CHST14, CHST11, CHST13, CHST12, CHST3, CHST7, HS6ST3, HS6ST1, HS6ST2, XYLT1, XYLT2

Subsystem: Chondroitin synthesis